Heparin and Heparin-Based Drug Delivery Systems: Pleiotropic Molecular Effects at Multiple Drug Resistance of Osteosarcoma and Immune Cells
Heparin and Heparin-Based Drug Delivery Systems: Pleiotropic Molecular Effects at Multiple Drug Resistance of Osteosarcoma and Immune Cells. Natalia Todosenko, et al. Pharmaceutics. 2022 Oct;14(10):2181. PMC9612132, F2

Molecular mechanisms of the influence of heparin on the signaling pathways responsible for the development of multidrug resistance in tumor and immune cells. (a) 1-Activation of GPCR (G protein-coupled receptors) induces the PI3K/Akt (phosphatidylinositol 3-kinase) signaling pathway in OS. In addition, OS activates IRS (insulin receptor substrate). 2-Cytokines interact with CR (cytokine receptors) and activate JAK2/STAT3 signaling pathway. 3-Hyperactivation of growth factor-related signaling pathways (RTK (receptor tyrosine kinase) and downstream effectors such as Ras and Raf) is a common event in humans OS. NF-kB is also activated at OS. 4-High expression of the Notch1 receptor and its ligand Jagged2 is observed on OS. 5-Tumor cell development occurs under hypoxia conditions. High expression of the transcription factor HIF-1a is observed in the cells. 6-Reactive oxygen and nitrogen species cause oxidative stress. Nuclear Factor Erythroid 2-Related Factor 2 (Nrf2) is a novel regulator of cellular resistance to oxidants. Overexpression of Nrf2 is observed at OS. 7-The Wnt/beta-catenin signaling pathway controls important cellular processes, including cancer. 8-All of the above events affect the transcription of genes that are resistant to multiple drugs. 9-Cancer cells are characterized by high expression of multidrug resistance proteins. (b) Heparin has an inhibitory effect on molecules of the major signaling pathways involved in the development of multidrug resistance (PI3K/Akt, Ras/Raf/MEK/ERK/cMyc, JAK2/STAT3, Wnt/beta-catenin, Notch1). In addition, heparin reduces Nrf2 overexpression and maintains it at normal levels. Heparin reduces the activity of the transcription factor HIF-1a in OS cells. Moreover, heparin indirectly (by inhibiting IRS-1) induces hyperglycemia, which negatively affects the expression of MDR genes (ABC: ABCB1, ABCC1, ABCC10, ABCG2) in OS. In addition, a mechanism of a direct negative effect of heparin on ABC proteins is possible, manifested by an increase in the sensitivity of tumor cells to chemotherapeutic agents.

Text mining of the figure suggests these Homo sapiens genes: IRS1, PDK1, JAK2, STAT3, SRC, NOTCH1, HIF1A, CTNNB1, ABCC10, ABCC1, ABCB1, ABCG2
Text mining of the figure suggests these Mus musculus genes: Pdk1, Jak2, Stat3, Src, ras, Myc, Notch1, Hif1a, Ctnnb1, Abcc10, Abcc1, Abcg2
